Reaction: adenine (MNXM168) + dehypoxanthine futalosine (MNXM3255) = 6-amino-6-deoxyfutalosine (MNXM41844) + H2O (WATER)
Mass and charge balanced.
Compounds:
- adenine (MNXM168; chebi:16708), C5H5N5, charge 0, SMILES NC1=C2N=CNC2=NC=N1
- dehypoxanthine futalosine (MNXM3255; metacycM:CPD-10484), C14H15O7, charge -1, SMILES O=C([O-])C1=CC(C(=O)CC[C@H]2O[C@@H](O)[C@H](O)[C@@H]2O)=CC=C1
- 6-amino-6-deoxyfutalosine (MNXM41844; chebi:64286), C19H18N5O6, charge -1, SMILES NC1=NC=NC2=C1N=CN2[C@@H]1O[C@H](CCC(=O)C2=CC(C(=O)[O-])=CC=C2)[C@@H](O)[C@H]1O
- H2O (WATER; mnx:WATER), H2O, charge 0, SMILES [H]O[H]

The same reaction in each source database:
- KEGG: 6-Amino-6-deoxyfutalosine + H2O <=> Dehypoxanthine futalosine + Adenine
- MetaCyc: 6-amino-6-deoxyfutalosine + H2O => dehypoxanthine futalosine + adenine
- Rhea: 6-amino-6-deoxyfutalosine + H2O = dehypoxanthine futalosine + adenine
- ModelSEED: H2O + 6-amino-6-deoxyfutalosine = Adenine + Dehypoxanthine futalosine
- VMH: Water + 6-Amino-6-deoxyfutalosine => h + Adenine + Dehypoxanthine futalosinate

Names: 6-amino-6-deoxyfutalosine ribohydrolase; 6-amino-6-deoxyfutalosine hydrolase; RXN-12346.c; aminodeoxyfutalosine nucleosidase
EC numbers: 3.2.2.-; 3.2.2.30 (aminodeoxyfutalosine nucleosidase)
Source identifiers: KEGG R10668, MetaCyc RXN-12346, Rhea 33079, ModelSEED rxn22791, VMH ADXFTNS
MetaNetX MNXR113989
